A lipid-related gene of Macaca mulatta (LIPID MAPS Proteome Database).

The entry described above is DPM1, dolichyl-phosphate mannosyltransferase polypeptide 1, catalytic subunit (Macaca mulatta).